5-Hydroxykynurenine (cpd03362) in ModelSEED biochemistry

formula C10H12N2O4, charge 0, mass 224.0; SMILES Nc1ccc(O)cc1C(=O)C[C@H]([NH3+])C(=O)[O-]; InChIKey OTDQYOVYQQZAJL-QMMMGPOBSA-N

Synonyms: 5-Hydroxy-L-kynurenine; 5-hydroxy-L-kynurenine

KEGG C05651; ChEBI 62624; BiGG 5hxkyn

Formed in:
- H2O + 5-Hydroxy-N-formylkynurenine => Formate + H+ + 5-Hydroxykynurenine (rxn03362, EC 3.5.1.9)
Consumed in:
- H+ + 5-Hydroxykynurenine => CO2 + 5-Hydroxykynurenamine (rxn03360, EC 4.1.1.28)
- 2-Oxoglutarate + 5-Hydroxykynurenine <=> 4-(2-Amino-5-hydroxyphenyl)-2,4-dioxobutanoate + Amino acid (rxn06810, EC 2.6.1.27)
- 5-Hydroxykynurenine + 2-Oxo acid <=> 4-(2-Amino-5-hydroxyphenyl)-2,4-dioxobutanoate + Amino acid (rxn11632, EC 2.6.1.-)